Pectin degradation in Olea europaea (Common olive)

Class: Glycan metabolism

Sub-pathway: 2-dehydro-3-deoxy-D-gluconate from pectin
Step 1 of 5: Pectinesterase 2, UniProt B2VPR8, EC 3.1.1.11
  [(1->4)-alpha-D-galacturonosyl methyl ester](n) + n H2O = [(1->4)-alpha-D-galacturonosyl](n) + n methanol + n H(+) [RHEA:22380]
  Location: Secreted
  Function: Catalyzes the demethylesterification of homogalacturonan components of pectin. May be involved in pollen tube development (By similarity).
Step 1 of 5: Pectinesterase 1, UniProt D8VPP5, EC 3.1.1.11
  [(1->4)-alpha-D-galacturonosyl methyl ester](n) + n H2O = [(1->4)-alpha-D-galacturonosyl](n) + n methanol + n H(+) [RHEA:22380] PMID:20491902
  Location: Secreted
